Acetylcholine (part 2 of 3)
Rattus norvegicus, Comparative Toxicogenomics Database, MeSH D000109

- Acetylcholine results in increased negative regulation of vasoconstriction, in Aorta (PMID 12006805)
- Acetylcholine results in increased negative regulation of vasoconstriction, in Aorta, Thoracic (PMID 22488414)
- endotoxin, Escherichia coli inhibits the reaction [Acetylcholine results in increased negative regulation of vasoconstriction], in Aorta (PMID 12006805)
- N-(oxo-5,6-dihydrophenanthridin-2-yl)-N,N-dimethylacetamide hydrochloride inhibits the reaction [endotoxin, Escherichia coli inhibits the reaction [Acetylcholine results in increased negative regulation of vasoconstriction]], in Aorta (PMID 12006805)
- [1-(3-chlorophenyl)biguanide affects neurotransmitter biosynthetic process] which results in decreased abundance of Acetylcholine, in Hippocampus (PMID 21735137)
- [BESEB CDRI-08 affects neurotransmitter biosynthetic process] which results in increased abundance of Acetylcholine, in Hippocampus (PMID 21735137)
- Apigenin inhibits the reaction [[Methylmercury Compounds affects neurotransmitter metabolic process] which results in decreased abundance of Acetylcholine], in Brain (PMID 35373622)
- [Methylmercury Compounds affects neurotransmitter metabolic process] which results in decreased abundance of Acetylcholine, in Brain (PMID 35373622)
- [propionic acid affects neurotransmitter metabolic process] which results in decreased abundance of Acetylcholine, in Brain (PMID 33906504)
- purmorphamine inhibits the reaction [[propionic acid affects neurotransmitter metabolic process] which results in decreased abundance of Acetylcholine], in Brain (PMID 33906504)
- Acetylcholine results in increased nitric oxide biosynthetic process, in Aorta (PMID 27287418)
- ferulic acid inhibits the reaction [Fructose inhibits the reaction [Acetylcholine results in increased nitric oxide biosynthetic process]], in Aorta (PMID 27287418)
- Fructose inhibits the reaction [Acetylcholine results in increased nitric oxide biosynthetic process], in Aorta (PMID 27287418)
- zopolrestat inhibits the reaction [Fructose inhibits the reaction [Acetylcholine results in increased nitric oxide biosynthetic process]], in Aorta (PMID 27287418)
- Acetylcholine results in increased norepinephrine secretion, in Ganglia, Sympathetic, Neurons, Cells, Cultured (PMID 28641963)
- ezogabine inhibits the reaction [Acetylcholine results in increased norepinephrine secretion], in Ganglia, Sympathetic, Neurons, Cells, Cultured (PMID 28641963)
- Acetylcholine inhibits the reaction [Phenylephrine results in increased positive regulation of artery smooth muscle contraction], in Aorta, Thoracic (PMID 32119997)
- [aristolochic acid I co-treated with aristolochic acid II] inhibits the reaction [Acetylcholine inhibits the reaction [Phenylephrine results in increased positive regulation of artery smooth muscle contraction]], in Aorta, Thoracic (PMID 32119997)
- SOD1 protein inhibits the reaction [[aristolochic acid I co-treated with aristolochic acid II] inhibits the reaction [Acetylcholine inhibits the reaction [Phenylephrine results in increased positive regulation of artery smooth muscle contraction]]], in Aorta, Thoracic (PMID 32119997)
- Acetylcholine results in increased positive regulation of cytosolic calcium ion concentration, in Umbilical Veins (PMID 27421582)
- Acetylcholine results in increased positive regulation of cytosolic calcium ion concentration, in PC12 Cells (PMID 28774849)
- 4-diphenylacetoxy-1,1-dimethylpiperidinium inhibits the reaction [Acetylcholine results in increased positive regulation of insulin secretion involved in cellular response to glucose stimulus], in Islets of Langerhans (PMID 31326399)
- acephate inhibits the reaction [4-diphenylacetoxy-1,1-dimethylpiperidinium inhibits the reaction [Acetylcholine results in increased positive regulation of insulin secretion involved in cellular response to glucose stimulus]], in Islets of Langerhans (PMID 31326399)
- acephate inhibits the reaction [Acetylcholine results in increased positive regulation of insulin secretion involved in cellular response to glucose stimulus], in Islets of Langerhans (PMID 31326399)
- [acephate results in decreased response to dietary excess] inhibits the reaction [4-diphenylacetoxy-1,1-dimethylpiperidinium inhibits the reaction [Acetylcholine results in increased positive regulation of insulin secretion involved in cellular response to glucose stimulus]], in Islets of Langerhans (PMID 31326399)
- Acetylcholine results in increased positive regulation of insulin secretion involved in cellular response to glucose stimulus, in Islets of Langerhans (PMID 31326399)
- Acetylcholine results in increased positive regulation of monoatomic ion transmembrane transport, in Ganglia, Spinal, Neurons, Cells, Cultured (PMID 11600638)
- Bungarotoxins inhibits the reaction [Acetylcholine results in increased positive regulation of monoatomic ion transmembrane transport], in Ganglia, Spinal, Neurons, Cells, Cultured (PMID 11600638)
- [Bungarotoxins results in decreased activity of CHRNA7 protein] inhibits the reaction [Acetylcholine results in increased positive regulation of monoatomic ion transmembrane transport], in Ganglia, Spinal, Neurons, Cells, Cultured (PMID 11600638)
- methyllycaconitine inhibits the reaction [Acetylcholine results in increased positive regulation of monoatomic ion transmembrane transport], in Ganglia, Spinal, Neurons, Cells, Cultured (PMID 11600638)
- [methyllycaconitine results in decreased activity of CHRNA7 protein] inhibits the reaction [Acetylcholine results in increased positive regulation of monoatomic ion transmembrane transport], in Ganglia, Spinal, Neurons, Cells, Cultured (PMID 11600638)
- Acetylcholine results in increased positive regulation of neuronal action potential, in Cerebral Cortex, Neurons, Cells, Cultured (PMID 29596924)
- Acetylcholine inhibits the reaction [Phenylephrine results in increased positive regulation of nitric oxide biosynthetic process], in Aorta, Thoracic (PMID 28951255)
- Fluvastatin promotes the reaction [Acetylcholine inhibits the reaction [Phenylephrine results in increased positive regulation of nitric oxide biosynthetic process]], in Aorta, Thoracic (PMID 28951255)
- Valsartan promotes the reaction [Acetylcholine inhibits the reaction [Phenylephrine results in increased positive regulation of nitric oxide biosynthetic process]], in Aorta, Thoracic (PMID 28951255)
- Acetylcholine results in decreased positive regulation of potassium ion export across plasma membrane, in Umbilical Veins, Muscle, Smooth, Vascular, Cells, Cultured (PMID 27421582)
- Atropine inhibits the reaction [Acetylcholine results in decreased positive regulation of potassium ion export across plasma membrane], in Umbilical Veins, Muscle, Smooth, Vascular, Cells, Cultured (PMID 27421582)
- Acetylcholine affects positive regulation of relaxation of smooth muscle, in Aorta, Thoracic, Myocytes, Smooth Muscle (PMID 22226998)
- KCNMA1 protein affects the reaction [Acetylcholine affects positive regulation of relaxation of smooth muscle], in Aorta, Thoracic, Myocytes, Smooth Muscle (PMID 22226998)
- Acetylcholine results in increased positive regulation of small intestine smooth muscle contraction, in Ileum (PMID 24459472)
- Atropine inhibits the reaction [Acetylcholine results in increased positive regulation of small intestine smooth muscle contraction], in Ileum (PMID 24459472)
- citronellol inhibits the reaction [Acetylcholine results in increased positive regulation of small intestine smooth muscle contraction], in Ileum (PMID 24459472)
- geraniol inhibits the reaction [Acetylcholine results in increased positive regulation of small intestine smooth muscle contraction], in Ileum (PMID 24459472)
- Loperamide inhibits the reaction [Acetylcholine results in increased positive regulation of small intestine smooth muscle contraction], in Ileum (PMID 24459472)
- Acetylcholine inhibits the reaction [Phenylephrine results in increased positive regulation of vascular associated smooth muscle contraction], in Aorta (PMID 28985491)
- Oxygen deficiency promotes the reaction [Acetylcholine inhibits the reaction [Phenylephrine results in increased positive regulation of vascular associated smooth muscle contraction]], in Aorta (PMID 28985491)
- tanshinone inhibits the reaction [Oxygen deficiency promotes the reaction [Acetylcholine inhibits the reaction [Phenylephrine results in increased positive regulation of vascular associated smooth muscle contraction]]], in Aorta (PMID 28985491)
- 1-(6-((3-methoxyestra-1,3,5(10)-trien-17-yl)amino)hexyl)-1H-pyrrole-2,5-dione inhibits the reaction [Acetylcholine results in increased positive regulation of vasoconstriction], in Umbilical Veins (PMID 27421582)
- 2-aminoethyl diphenylborinate inhibits the reaction [Acetylcholine results in increased positive regulation of vasoconstriction], in Umbilical Veins (PMID 27421582)
- 4-fluorohexahydrosiladifenidol inhibits the reaction [Acetylcholine results in increased positive regulation of vasoconstriction], in Umbilical Veins (PMID 27421582)
- acetovanillone promotes the reaction [Cadmium Chloride inhibits the reaction [Acetylcholine inhibits the reaction [Phenylephrine results in increased positive regulation of vasoconstriction]]], in Aorta (PMID 32738273)
- Acetylcholine inhibits the reaction [Dinoprost results in increased positive regulation of vasoconstriction], in Lung, Pulmonary Artery (PMID 32710959)
- Acetylcholine inhibits the reaction [Dinoprost results in increased positive regulation of vasoconstriction], in Lung, Arterioles (PMID 32710959)
- Acetylcholine inhibits the reaction [Norepinephrine results in increased positive regulation of vasoconstriction], in Mesenteric Arteries (PMID 32738273)
- Acetylcholine inhibits the reaction [Phenylephrine affects positive regulation of vasoconstriction], in Aorta, Thoracic, Endothelial Cells (PMID 20694523)
- Acetylcholine inhibits the reaction [Phenylephrine affects positive regulation of vasoconstriction], in Aorta, Thoracic (PMID 17658639, 19943121)
- Acetylcholine inhibits the reaction [Phenylephrine results in increased positive regulation of vasoconstriction], in Aorta (PMID 27131411, 32738273)
- Acetylcholine inhibits the reaction [Phenylephrine results in increased positive regulation of vasoconstriction], in Aorta, Thoracic (PMID 28946194)
- Acetylcholine inhibits the reaction [Phenylephrine results in increased positive regulation of vasoconstriction], in Pulmonary Artery (PMID 30689673)
- Acetylcholine inhibits the reaction [Phenylephrine results in increased positive regulation of vasoconstriction], in Tail, Arteries (PMID 32931794)
- Acetylcholine results in increased positive regulation of vasoconstriction, in Umbilical Veins (PMID 27421582)
- Atorvastatin inhibits the reaction [Nicotine inhibits the reaction [Acetylcholine inhibits the reaction [Phenylephrine affects positive regulation of vasoconstriction]]], in Aorta, Thoracic, Endothelial Cells (PMID 20694523)
- Atorvastatin inhibits the reaction [sodium arsenite inhibits the reaction [Acetylcholine inhibits the reaction [Phenylephrine affects positive regulation of vasoconstriction]]], in Aorta, Thoracic, Endothelial Cells (PMID 20694523)
- Atorvastatin inhibits the reaction [sodium arsenite inhibits the reaction [Acetylcholine inhibits the reaction [Phenylephrine affects positive regulation of vasoconstriction]]], in Aorta, Thoracic (PMID 17658639, 19943121)
- Atorvastatin inhibits the reaction [Uric Acid inhibits the reaction [Acetylcholine inhibits the reaction [Phenylephrine affects positive regulation of vasoconstriction]]], in Aorta, Thoracic (PMID 17658639)
- Atropine inhibits the reaction [Acetylcholine results in increased positive regulation of vasoconstriction], in Umbilical Veins (PMID 27421582)
- benphothiamine inhibits the reaction [sodium arsenite inhibits the reaction [Acetylcholine inhibits the reaction [Phenylephrine affects positive regulation of vasoconstriction]]], in Aorta, Thoracic (PMID 19943121)
- bisindolylmaleimide I inhibits the reaction [Acetylcholine results in increased positive regulation of vasoconstriction], in Umbilical Veins (PMID 27421582)
- bis(maltolato)oxovanadium(IV) inhibits the reaction [sodium arsenite inhibits the reaction [Acetylcholine inhibits the reaction [Phenylephrine affects positive regulation of vasoconstriction]]], in Aorta, Thoracic (PMID 17658639)
- bis(maltolato)oxovanadium(IV) inhibits the reaction [Uric Acid inhibits the reaction [Acetylcholine inhibits the reaction [Phenylephrine affects positive regulation of vasoconstriction]]], in Aorta, Thoracic (PMID 17658639)
- Cadmium Chloride inhibits the reaction [Acetylcholine inhibits the reaction [Norepinephrine results in increased positive regulation of vasoconstriction]], in Mesenteric Arteries (PMID 32738273)
- Charybdotoxin inhibits the reaction [Acetylcholine results in increased positive regulation of vasoconstriction], in Umbilical Veins (PMID 27421582)
- Dietary Fats inhibits the reaction [Acetylcholine inhibits the reaction [Phenylephrine results in increased positive regulation of vasoconstriction]], in Aorta, Thoracic (PMID 28946194)
- esculetin inhibits the reaction [Dietary Fats inhibits the reaction [Acetylcholine inhibits the reaction [Phenylephrine results in increased positive regulation of vasoconstriction]]], in Aorta, Thoracic (PMID 28946194)
- esculetin inhibits the reaction [[Streptozocin co-treated with Dietary Fats] inhibits the reaction [Acetylcholine inhibits the reaction [Phenylephrine results in increased positive regulation of vasoconstriction]]], in Aorta, Thoracic (PMID 28946194)
- Fenofibrate inhibits the reaction [Nicotine inhibits the reaction [Acetylcholine inhibits the reaction [Phenylephrine affects positive regulation of vasoconstriction]]], in Aorta, Thoracic, Endothelial Cells (PMID 20694523)
- Fenofibrate inhibits the reaction [sodium arsenite inhibits the reaction [Acetylcholine inhibits the reaction [Phenylephrine affects positive regulation of vasoconstriction]]], in Aorta, Thoracic, Endothelial Cells (PMID 20694523)
- Fructose inhibits the reaction [Acetylcholine inhibits the reaction [Phenylephrine results in increased positive regulation of vasoconstriction]], in Aorta (PMID 27131411)
- geraniol inhibits the reaction [Fructose inhibits the reaction [Acetylcholine inhibits the reaction [Phenylephrine results in increased positive regulation of vasoconstriction]]], in Aorta (PMID 27131411)
- geraniol inhibits the reaction [Pyruvaldehyde inhibits the reaction [Acetylcholine inhibits the reaction [Phenylephrine results in increased positive regulation of vasoconstriction]]], in Aorta (PMID 27131411)
- geraniol inhibits the reaction [Streptozocin inhibits the reaction [Acetylcholine inhibits the reaction [Phenylephrine results in increased positive regulation of vasoconstriction]]], in Aorta (PMID 27131411)
- Glyburide inhibits the reaction [bis(maltolato)oxovanadium(IV) inhibits the reaction [sodium arsenite inhibits the reaction [Acetylcholine inhibits the reaction [Phenylephrine affects positive regulation of vasoconstriction]]]], in Aorta, Thoracic (PMID 17658639)
- Glyburide inhibits the reaction [bis(maltolato)oxovanadium(IV) inhibits the reaction [Uric Acid inhibits the reaction [Acetylcholine inhibits the reaction [Phenylephrine affects positive regulation of vasoconstriction]]]], in Aorta, Thoracic (PMID 17658639)
- Indomethacin inhibits the reaction [Acetylcholine results in increased positive regulation of vasoconstriction], in Umbilical Veins (PMID 27421582)
- N-(2-cyclohexyloxy-4-nitrophenyl)methanesulfonamide promotes the reaction [Cadmium Chloride inhibits the reaction [Acetylcholine inhibits the reaction [Phenylephrine results in increased positive regulation of vasoconstriction]]], in Aorta (PMID 32738273)
- Nicotine inhibits the reaction [Acetylcholine inhibits the reaction [Phenylephrine affects positive regulation of vasoconstriction]], in Aorta, Thoracic, Endothelial Cells (PMID 20694523)
- Nifedipine inhibits the reaction [Acetylcholine results in increased positive regulation of vasoconstriction], in Umbilical Veins (PMID 27421582)
- [Nitric Oxide deficiency co-treated with lead acetate] promotes the reaction [Acetylcholine results in increased positive regulation of vasoconstriction], in Mesenteric Arteries (PMID 23760256)
- Particulate Matter inhibits the reaction [Acetylcholine inhibits the reaction [Dinoprost results in increased positive regulation of vasoconstriction]], in Lung, Pulmonary Artery (PMID 32710959)
- Particulate Matter inhibits the reaction [Acetylcholine inhibits the reaction [Dinoprost results in increased positive regulation of vasoconstriction]], in Lung, Arterioles (PMID 32710959)
- Pirenzepine inhibits the reaction [Acetylcholine results in increased positive regulation of vasoconstriction], in Umbilical Veins (PMID 27421582)
- Pyruvaldehyde inhibits the reaction [Acetylcholine inhibits the reaction [Phenylephrine results in increased positive regulation of vasoconstriction]], in Aorta (PMID 27131411)
- sodium arsenite inhibits the reaction [Acetylcholine inhibits the reaction [Phenylephrine affects positive regulation of vasoconstriction]], in Aorta, Thoracic, Endothelial Cells (PMID 20694523)
- sodium arsenite inhibits the reaction [Acetylcholine inhibits the reaction [Phenylephrine affects positive regulation of vasoconstriction]], in Aorta, Thoracic (PMID 17658639, 19943121)
- [Streptozocin co-treated with Dietary Fats] inhibits the reaction [Acetylcholine inhibits the reaction [Phenylephrine results in increased positive regulation of vasoconstriction]], in Aorta, Thoracic (PMID 28946194)
- Streptozocin inhibits the reaction [Acetylcholine inhibits the reaction [Phenylephrine results in increased positive regulation of vasoconstriction]], in Aorta (PMID 27131411)
- Uric Acid inhibits the reaction [Acetylcholine inhibits the reaction [Phenylephrine affects positive regulation of vasoconstriction]], in Aorta, Thoracic (PMID 17658639)
- [Parathion affects regulation of acetylcholine metabolic process] which results in increased abundance of Acetylcholine, in Corpus Striatum (PMID 17707571)
- Acetylcholine results in decreased regulation of blood pressure, in Cardiovascular System (PMID 132978, 4451765)
- Acetylcholine results in decreased regulation of blood pressure, in Blood Vessels (PMID 2355452)
- Acetylcholine results in decreased regulation of blood pressure, in Arteries (PMID 7252851, 9024144)
- Alloxan inhibits the reaction [Acetylcholine results in decreased regulation of blood pressure], in Cardiovascular System (PMID 132978)
- Streptozocin inhibits the reaction [Acetylcholine results in decreased regulation of blood pressure], in Cardiovascular System (PMID 132978)
- Acetylcholine affects regulation of heart rate, in Heart (PMID 3675083)
- Acetylcholine results in increased regulation of heart rate, in Heart (PMID 2355452)
- Acetylcholine affects regulation of membrane potential, in Aorta, Endothelial Cells (PMID 17001300)
- Ouabain inhibits the reaction [Acetylcholine affects regulation of membrane potential], in Aorta, Endothelial Cells (PMID 17001300)
- Potassium deficiency affects the reaction [Acetylcholine affects regulation of membrane potential], in Aorta, Endothelial Cells (PMID 17001300)
- Acetylcholine results in increased relaxation of vascular associated smooth muscle, in Aorta, Thoracic (PMID 23872130, 25058445)
- Atorvastatin inhibits the reaction [sodium arsenite affects the reaction [Acetylcholine results in increased relaxation of vascular associated smooth muscle]], in Aorta, Thoracic (PMID 25058445)
- Dietary Carbohydrates inhibits the reaction [Acetylcholine results in increased relaxation of vascular associated smooth muscle], in Aorta, Thoracic (PMID 23872130)
- Plant Preparations inhibits the reaction [Acetylcholine results in increased relaxation of vascular associated smooth muscle], in Aorta, Thoracic (PMID 23872130)
- Resveratrol inhibits the reaction [Dietary Carbohydrates inhibits the reaction [Acetylcholine results in increased relaxation of vascular associated smooth muscle]], in Aorta, Thoracic (PMID 23872130)
- Resveratrol inhibits the reaction [Plant Preparations inhibits the reaction [Acetylcholine results in increased relaxation of vascular associated smooth muscle]], in Aorta, Thoracic (PMID 23872130)
- sodium arsenite affects the reaction [Acetylcholine results in increased relaxation of vascular associated smooth muscle], in Aorta, Thoracic (PMID 25058445)
- Acetylcholine results in increased small intestine smooth muscle contraction, in Ileum (PMID 23357362)
- apigenin-6,8-di-C-glycopyranoside inhibits the reaction [Acetylcholine results in increased small intestine smooth muscle contraction], in Ileum (PMID 23357362)
- Acetylcholine results in increased smooth muscle contraction, in Lung (PMID 28743514)
- Acetylcholine results in increased smooth muscle contraction, in Ileum (PMID 32991861)
- Acetylcholine results in increased smooth muscle contraction, in Uterus (PMID 32991861)
- Acetylcholine results in increased smooth muscle contraction, in Urinary Bladder, Muscle, Smooth (PMID 35498220)
- Adenosine inhibits the reaction [Acetylcholine results in increased smooth muscle contraction], in Urinary Bladder, Muscle, Smooth (PMID 35498220)
- Atropine inhibits the reaction [Acetylcholine results in increased smooth muscle contraction], in Lung (PMID 28743514)
- Atropine inhibits the reaction [Acetylcholine results in increased smooth muscle contraction], in Urinary Bladder, Muscle, Smooth (PMID 35498220)
- Atropine inhibits the reaction [cyclohexyl methylphosphonofluoridate promotes the reaction [Acetylcholine results in increased smooth muscle contraction]], in Lung (PMID 28743514)
- Atropine inhibits the reaction [ethylparaoxon promotes the reaction [Acetylcholine results in increased smooth muscle contraction]], in Lung (PMID 28743514)
- Atropine inhibits the reaction [lead acetate inhibits the reaction [Acetylcholine results in increased smooth muscle contraction]], in Urinary Bladder, Muscle, Smooth (PMID 35498220)
- Atropine inhibits the reaction [VX-agent promotes the reaction [Acetylcholine results in increased smooth muscle contraction]], in Lung (PMID 28743514)
- cadmium sulfate inhibits the reaction [Acetylcholine results in increased smooth muscle contraction], in Urinary Bladder, Muscle, Smooth (PMID 35498220)
- cadmium sulfate inhibits the reaction [Adenosine inhibits the reaction [Acetylcholine results in increased smooth muscle contraction]], in Urinary Bladder, Muscle, Smooth (PMID 35498220)
- caffeic acid inhibits the reaction [Acetylcholine results in increased smooth muscle contraction], in Ileum (PMID 32991861)
- caffeic acid inhibits the reaction [Acetylcholine results in increased smooth muscle contraction], in Uterus (PMID 32991861)
- cyclohexyl methylphosphonofluoridate promotes the reaction [Acetylcholine results in increased smooth muscle contraction], in Lung (PMID 28743514)
- ethylparaoxon promotes the reaction [Acetylcholine results in increased smooth muscle contraction], in Lung (PMID 28743514)
- ferrous sulfate inhibits the reaction [Acetylcholine results in increased smooth muscle contraction], in Urinary Bladder, Muscle, Smooth (PMID 35498220)
- Isoproterenol inhibits the reaction [Acetylcholine results in increased smooth muscle contraction], in Urinary Bladder, Muscle, Smooth (PMID 35498220)
- lead acetate inhibits the reaction [Acetylcholine results in increased smooth muscle contraction], in Urinary Bladder, Muscle, Smooth (PMID 35498220)
- lead acetate inhibits the reaction [Adenosine inhibits the reaction [Acetylcholine results in increased smooth muscle contraction]], in Urinary Bladder, Muscle, Smooth (PMID 35498220)
- lead acetate inhibits the reaction [Isoproterenol inhibits the reaction [Acetylcholine results in increased smooth muscle contraction]], in Urinary Bladder, Muscle, Smooth (PMID 35498220)
- Nifedipine inhibits the reaction [Acetylcholine results in increased smooth muscle contraction], in Urinary Bladder, Muscle, Smooth (PMID 35498220)
- Nifedipine inhibits the reaction [cadmium sulfate inhibits the reaction [Acetylcholine results in increased smooth muscle contraction]], in Urinary Bladder, Muscle, Smooth (PMID 35498220)
- [Particulate Matter results in increased susceptibility to Acetylcholine] which results in increased smooth muscle contraction, in Bronchi, Muscle, Smooth (PMID 39019094)
- Tetraethylammonium promotes the reaction [Acetylcholine results in increased smooth muscle contraction], in Urinary Bladder, Muscle, Smooth (PMID 35498220)
- Tetraethylammonium promotes the reaction [lead acetate inhibits the reaction [Acetylcholine results in increased smooth muscle contraction]], in Urinary Bladder, Muscle, Smooth (PMID 35498220)
- Trifluoperazine inhibits the reaction [Acetylcholine results in increased smooth muscle contraction], in Urinary Bladder, Muscle, Smooth (PMID 35498220)
- Trifluoperazine inhibits the reaction [cadmium sulfate inhibits the reaction [Acetylcholine results in increased smooth muscle contraction]], in Urinary Bladder, Muscle, Smooth (PMID 35498220)
- U 0126 inhibits the reaction [[Particulate Matter results in increased susceptibility to Acetylcholine] which results in increased smooth muscle contraction], in Bronchi, Muscle, Smooth (PMID 39019094)
- VX-agent promotes the reaction [Acetylcholine results in increased smooth muscle contraction], in Lung (PMID 28743514)
- Acetylcholine results in increased uterine smooth muscle contraction, in Uterus (PMID 30447181)
- citral inhibits the reaction [Acetylcholine results in increased uterine smooth muscle contraction], in Uterus (PMID 30447181)
- Limonene inhibits the reaction [Acetylcholine results in increased uterine smooth muscle contraction], in Uterus (PMID 30447181)
- Oils, Volatile inhibits the reaction [Acetylcholine results in increased uterine smooth muscle contraction], in Uterus (PMID 30447181)
- 3-methylquercetin inhibits the reaction [AGT protein inhibits the reaction [Acetylcholine inhibits the reaction [Phenylephrine results in increased vasoconstriction]]], in Aorta, Thoracic (PMID 17374653)
- 9-phenanthrol inhibits the reaction [Arsenic Trioxide inhibits the reaction [Acetylcholine inhibits the reaction [Phenylephrine results in increased vasoconstriction]]], in Mesenteric Arteries (PMID 31054354)
- acetovanillone inhibits the reaction [AGT protein inhibits the reaction [Acetylcholine inhibits the reaction [Phenylephrine results in increased vasoconstriction]]], in Aorta, Thoracic (PMID 17374653)
